NAD(+) biosynthesis in Streptococcus sanguinis (strain SK36)

Class: Cofactor biosynthesis

Sub-pathway: NAD(+) from deamido-NAD(+) (ammonia route)
Step 1 of 1: NH(3)-dependent NAD(+) synthetase, gene nadE (SSA_1863), UniProt A3CPY9, EC 6.3.1.5
  deamido-NAD(+) + NH4(+) + ATP = AMP + diphosphate + NAD(+) + H(+) [RHEA:21188]
  Function: Catalyzes the ATP-dependent amidation of deamido-NAD to form NAD. Uses ammonia as a nitrogen source.
  Evidence for the pathway: by sequence model
